Candidate Homo sapiens genes, from OCR of the figure and alias matching: BAD, BAX, GSK3B

Caption: Representation of the cellular response after insulin stimulation. Insulin binds to the IR and causes its activation. The posterior signaling cascade stimulates the uptake of glucose through the GLUT transporters. This signaling pathway is also responsible for the regulation of multiple cellular functions and response mechanisms.
Paper: Role of c-Jun N-Terminal Kinases (JNKs) in Epilepsy and Metabolic Cognitive Impairment. Oriol Busquets, et al. Int J Mol Sci. 2020 Jan;21(1):255. PMC6981493, Figure 5
Pathway figure: Representation of the cellular response after insulin stimulation
